MNXR166303: N-acylmannosamine kinase

Reaction: ATP (MNXM3) + an N-acyl-D-mannosamine (MNXM731941) = ADP (MNXM40333) + an N-acyl-D-mannosamine 6-phosphate (MNXM733790)
Not balanced or not checked.
Compounds:
- ATP (MNXM3; chebi:30616), C10H12N5O13P3, charge -4, SMILES NC1=NC=NC2=C1N=CN2[C@@H]1O[C@H](COP(=O)([O-])OP(=O)([O-])OP(=O)([O-])[O-])[C@@H](O)[C@H]1O
- an N-acyl-D-mannosamine (MNXM731941; chebi:16062), C7H12NO6*, charge 0, SMILES [*]C(=O)N[C@@H](C=O)[C@H](O)[C@@H](O)[C@@H](O)CO
- ADP (MNXM40333; chebi:456216), C10H12N5O10P2, charge -3, SMILES NC1=NC=NC2=C1N=CN2[C@@H]1O[C@H](COP(=O)([O-])OP(=O)([O-])[O-])[C@@H](O)[C@H]1O
- an N-acyl-D-mannosamine 6-phosphate (MNXM733790; chebi:57666), C7H11NO9P*, charge -2, SMILES [*]C(=O)N[C@H](C=O)[C@@H](O)[C@H](O)[C@H](O)COP(=O)([O-])[O-]
EC numbers: 2.7.1.60 (N-acylmannosamine kinase)

The same reaction in each source database:
- Rhea 23832: an N-acyl-D-mannosamine + ATP = an N-acyl-D-mannosamine 6-phosphate + ADP + H(+)
